MNXR102858: PIPLC 18 0 18 1

Reaction: 1D-myo-inositol 1-phosphate (MNXM1364687) + Dag hs 18 0 18 1 (MNXM146136) = Pail hs 18 0 18 1 (MNXM147538) + H2O (WATER)
Not balanced or not checked.
Compounds:
- 1D-myo-inositol 1-phosphate (MNXM1364687; chebi:58433), C6H11O9P, charge -2, SMILES O=P([O-])([O-])O[C@@H]1[C@H](O)[C@H](O)[C@@H](O)[C@H](O)[C@H]1O
- Dag hs 18 0 18 1 (MNXM146136; biggM:dag_hs_18_0_18_1)
- Pail hs 18 0 18 1 (MNXM147538; biggM:pail_hs_18_0_18_1)
- H2O (WATER; mnx:WATER), H2O, charge 0, SMILES [H]O[H]

The same reaction in each source database:
- BiGG PIPLC_18_0_18_1 (PIPLC 18 0 18 1): H+ + 1D-myo-Inositol 1-phosphate + Dag hs 18 0 18 1[c] = H2O H2O + Pail hs 18 0 18 1[c]
